# AT4G31110
Organism: Arabidopsis thaliana

Ligands in cell-cell communication lists:
- ANN5 (Annexin D5): listed by PlantPhoneDB; from orthologs
- ARF2-A (ADP-ribosylation factor 2-A): listed by PlantPhoneDB; from orthologs
- ARFA1D: listed by PlantPhoneDB; from orthologs
- AT1G13230: listed by PlantPhoneDB; from orthologs
- AT1G23410: listed by PlantPhoneDB; from orthologs
- AT2G36170: listed by PlantPhoneDB; from orthologs
- ATGSTF13: listed by PlantPhoneDB; from orthologs
- DRT100 (DNA damage-repair/toleration protein DRT100): listed by PlantPhoneDB; from orthologs
- FLR1 (Leucine-rich repeat protein FLOR 1): listed by PlantPhoneDB; from orthologs
- GP ALPHA 1: listed by PlantPhoneDB; from orthologs
- GSTF10 (Glutathione S-transferase F10): listed by PlantPhoneDB; from orthologs
- GSTF11 (Glutathione S-transferase F11): listed by PlantPhoneDB; from orthologs
- GSTF12 (Glutathione S-transferase F12): listed by PlantPhoneDB; from orthologs
- GSTF14 (Glutathione S-transferase F14): listed by PlantPhoneDB; from orthologs
- GSTF2 (Glutathione S-transferase F2): listed by PlantPhoneDB; from orthologs
- GSTF3 (Glutathione S-transferase F3): listed by PlantPhoneDB; from orthologs
- GSTF4 (Glutathione S-transferase F4): listed by PlantPhoneDB; from orthologs
- GSTF5 (Glutathione S-transferase F5): listed by PlantPhoneDB; from orthologs
- GSTF6 (Glutathione S-transferase F6): listed by PlantPhoneDB; from orthologs
- GSTF7 (Glutathione S-transferase F7): listed by PlantPhoneDB; from orthologs
- GSTF8 (Glutathione S-transferase F8, chloroplastic): listed by PlantPhoneDB; from orthologs
- GSTF9 (Glutathione S-transferase F9): listed by PlantPhoneDB; from orthologs
- HSP81-2: listed by PlantPhoneDB; from orthologs
- HSP81-3: listed by PlantPhoneDB; from orthologs
- HSP90.1: listed by PlantPhoneDB; from orthologs
- Hsp81.4: listed by PlantPhoneDB; from orthologs
- PAP3 (Purple acid phosphatase 3): listed by PlantPhoneDB; from IntAct
- PGIP1 (Polygalacturonase inhibitor 1): listed by PlantPhoneDB; from orthologs
- PGIP2 (Polygalacturonase inhibitor 2): listed by PlantPhoneDB; from orthologs
- RLP16 (Putative receptor-like protein 16): listed by PlantPhoneDB; from orthologs
- RLP2 (Receptor-like protein 2): listed by PlantPhoneDB; from orthologs
- RLP29 (Receptor like protein 29): listed by PlantPhoneDB; from orthologs
- RLP3 (Receptor-like protein 3): listed by PlantPhoneDB; from orthologs
- RLP36 (Receptor-like protein 36): listed by PlantPhoneDB; from orthologs
- RLP43 (Receptor-like protein 43): listed by PlantPhoneDB; from orthologs
- SHD: listed by PlantPhoneDB; from orthologs
- TMM (Protein TOO MANY MOUTHS): listed by PlantPhoneDB; from orthologs
- UBQ1: listed by PlantPhoneDB; from orthologs
- UBQ10 (Polyubiquitin 10): listed by PlantPhoneDB; from orthologs
- UBQ11 (Polyubiquitin 11): listed by PlantPhoneDB; from orthologs
- UBQ14 (Polyubiquitin 14): listed by PlantPhoneDB; from orthologs
- UBQ3 (Polyubiquitin 3): listed by PlantPhoneDB; from orthologs
- UBQ5: listed by PlantPhoneDB; from orthologs
- UBQ6: listed by PlantPhoneDB; from orthologs
- UBQ9 (Polyubiquitin 9): listed by PlantPhoneDB; from orthologs